mycothiol biosynthesis (MetaCyc pathway; reactions matched in BKMS-react)

- inositol-3-phosphate synthase (EC 5.5.1.4) [Homo sapiens ISYNA1; Mus musculus Isyna1; Saccharomyces cerevisiae S288C INO1; Arabidopsis thaliana IPS1, IPS2, IPS3]: D-glucose 6-phosphate = 1D-myo-inositol 3-phosphate
   note: natural substrates
   ids: KEGG R07324; MetaCyc MYO-INOSITOL-1-PHOSPHATE-SYNTHASE-RXN; SABIO-RK 1181; BRENDA BR262
- L-cysteine:1D-myo-inositol 2-amino-2-deoxy-alpha-D-glucopyranoside ligase (EC 6.3.1.13): 1-O-(2-amino-2-deoxy-alpha-D-glucopyranosyl)-1D-myo-inositol + L-cysteine + ATP = 1-O-[2-(L-cysteinamido)-2-deoxy-alpha-D-glucopyranosyl]-1D-myo-inositol + AMP + diphosphate
   note: natural substrates
   ids: MetaCyc RXN1G-121; BRENDA BR48477
- mycothiol synthase (EC 2.3.1.189): desacetylmycothiol + acetyl-CoA = CoA + mycothiol
   note: natural substrates
   ids: MetaCyc RXN1G-4; BRENDA BR49137
- D-inositol-3-phosphate glycosyltransferase (EC 2.4.1.250): UDP-N-acetyl-alpha-D-glucosamine + 1D-myo-inositol 3-phosphate = 1-O-(2-acetamido-2-deoxy-alpha-D-glucopyranosyl)-1D-myo-inositol 3-phosphate + UDP
   note: natural substrates
   ids: MetaCyc RXN-6501; BRENDA BR49138,BS457452
- N-acetyl-1-D-myo-inositol-2-amino-2-deoxy-alpha-D-glucopyranoside deacetylase (EC 3.5.1.103): 1-O-(2-acetamido-2-deoxy-alpha-D-glucopyranosyl)-1D-myo-inositol + H2O = 1-O-(2-amino-2-deoxy-alpha-D-glucopyranosyl)-1D-myo-inositol + acetate
   note: natural substrates
   ids: MetaCyc RXN1G-2; BRENDA BR49139
- no enzyme assigned;  (EC 3.1.3): 1-O-(2-Acetamido-2-deoxy-alpha-D-glucopyranosyl)-1D-myo-inositol 3-phosphate + H2O <=> 1-O-[2-(Acetylamino)-2-deoxy-alpha-D-glucopyranosyl]-D-myo-Inositol + Orthophosphate
   note: natural substrates
   ids: MetaCyc RXN-11015
Gene names in square brackets are Swiss-Prot proteins with that EC number.